Organism: Homo sapiens
Source: PhosphoSitePlus regulatory sites

Modified sites with a known effect (18):
- T3 phosphorylation: _____MAtLEKLMKA | function: protein stabilization; molecular association, regulation; protein conformation; phosphorylation | protein binding: Huntingtin (induced) | note: inhibits phosphorylation at S13; regulation of Huntingtin interaction and aggregation in lipid system | PMID 19710014; 28334491; 29162692; 30185623; 33256402; 37553253
- K6 acetylation: __MATLEkLMKAFES | function: protein stabilization; protein conformation | note: reverses inhibitory effect of T3 phosphorylation on aggregation | PMID 28334491
- K6 ubiquitylation: __MATLEkLMKAFES | function: ubiquitination | note: K6 and K9 sites were ubquitinated in WT were mutated to R and slowed aggregation and reduce size, but increase in smaller size aggregates but increased death rates. | PMID 32675242
- K6 sumoylation: __MATLEkLMKAFES | function: protein stabilization; intracellular localization | process: transcription, inhibited | PMID 15064418
- K9 ubiquitylation: ATLEKLMkAFESLKS | function: ubiquitination | note: K6 and K9 sites were ubquitinated in WT were mutated to R and slowed aggregation and reduce size, but increase in smaller size aggregates but increased death rates. | PMID 32675242
- K9 sumoylation: ATLEKLMkAFESLKS | function: protein stabilization; intracellular localization | process: transcription, inhibited | PMID 15064418
- S13 phosphorylation: KLMKAFEsLKSFQQQ | function: receptor internalization, induced; molecular association, regulation; intracellular localization; protein conformation | process: exocytosis, inhibited; apoptosis, inhibited; cytoskeletal reorganization | protein binding: HMGB1 (induced); Huntingtin (induced); Huntingtin (disrupted); Exportin-1 (disrupted) | PMID 21623356; 23297360; 24334607; 24505464; 28698602; 30185623; 30538129; 32757223; 33256402; 35780830
- K15 sumoylation: MKAFESLkSFQQQQQ | function: protein stabilization; intracellular localization | process: transcription, inhibited | PMID 15064418
- S16 phosphorylation: KAFESLKsFQQQQQQ | function: receptor internalization, induced; molecular association, regulation; intracellular localization; protein conformation | process: apoptosis, inhibited; cytoskeletal reorganization | protein binding: HMGB1 (induced); Huntingtin (induced); Huntingtin (disrupted); Exportin-1 (disrupted) | PMID 21623356; 23297360; 24334607; 24505464; 28698602; 30185623; 30538129; 33256402
- S114 phosphorylation: CENIVAQsVRNSPEF | process: apoptosis, induced | PMID 24505464
- S419 phosphorylation: GGRSRSGsIVELIAG | function: activity, induced; molecular association, regulation | process: apoptosis, induced; apoptosis, inhibited; cytoskeletal reorganization; signaling pathway regulation | protein binding: KIF5B (induced); dynactin 1 (induced) | note: D2R signaling; regulates mitochondrial morphology and function | PMID 12062094; 14725621; 16452687; 18615096; 18772195; 24505464; 24619418; 32978366
- S429 phosphorylation: ELIAGGGsSCSPVLS | function: protein degradation | note: increased cell viability and reduced protein accumulation in S429A mutant | PMID 22623107
- S430 phosphorylation: LIAGGGSsCSPVLSR | function: protein stabilization | note: reduced cell viability and enhanced protein accumulation in S430A mutant | PMID 22623107
- K442 acetylation: LSRKQKGkVLLGEEE | function: protein degradation; intracellular localization | process: autophagy, induced | PMID 19345187
- S534 phosphorylation: EDILSHSsSQVSAVP | function: protein stabilization | note: reduces cellular toxicity | PMID 16782707
- S2112 phosphorylation: KSQCWTRsDSALLEG | function: activity, induced | PMID 32668197
- S2114 phosphorylation: QCWTRSDsALLEGAE | function: activity, induced; molecular association, regulation; protein conformation | protein binding: PRRC2C (disrupted) | PMID 32668197
- S2548 phosphorylation: TRFGRKLsIIRGIVE | function: protein degradation | PMID 35908190

Protein: HTT (huntingtin)
Protein type: Cytoskeletal
UniProt: P42858
